A KEGG ortholog group

## Reactions catalysed
* ATP + (R)-5-Phosphomevalonate <=> ADP + (R)-5-Diphosphomevalonate (R03245)

## Pathways
* Terpenoid backbone biosynthesis (map00900)
* Metabolic pathways (map01100)
* Biosynthesis of secondary metabolites (map01110)

## Modules
* C5 isoprenoid biosynthesis, mevalonate pathway (M00095)

## Functional classification
* Enzymes > 2. Transferases > 2.7  Transferring phosphorus-containing groups > 2.7.4  Phosphotransferases with a phosphate group as acceptor > 2.7.4.2  this ortholog

Name of this ortholog: phosphomevalonate kinase
KEGG ortholog K00938
Symbol: mvaK2
EC: 2.7.4.2

## Genes in model organisms
* Saccharomyces cerevisiae (budding yeast): ERG8
* Arabidopsis thaliana (thale cress): AT1G31910
* Schizosaccharomyces pombe (fission yeast): erg8
* Oryza sativa japonica (Japanese rice): 4332275

## Cross-references
* COG: COG1577
* GO: 0004631

## References
* Olivier LM and Krisans SK. Peroxisomal protein targeting and identification of peroxisomal targeting signals in cholesterol biosynthetic enzymes. Biochim Biophys Acta 1529:89-102 (2000) doi:10.1016/S1388-1981(00)00139-6
* Dellas N et al. Discovery of a metabolic alternative to the classical mevalonate pathway. Elife 2:e00672 (2013) doi:10.7554/eLife.00672
* Nishimura H et al. Biochemical evidence supporting the presence of the classical mevalonate pathway in the thermoacidophilic archaeon Sulfolobus solfataricus. J Biochem 153:415-20 (2013) doi:10.1093/jb/mvt006
